Organism: Candida albicans (strain SC5314 / ATCC MYA-2876) (Yeast)

Member: Sphingolipid delta(4)-desaturase, gene DES1 (CAALFM_C505480WA), UniProt Q5AJX2, EC 1.14.19.17
  an N-acylsphinganine + 2 Fe(II)-[cytochrome b5] + O2 + 2 H(+) = an N-acylsphing-4-enine + 2 Fe(III)-[cytochrome b5] + 2 H2O [RHEA:46544] PMID:11937514
  Location: Membrane; Multi-pass membrane protein
  Function: Delta(4)-fatty-acid desaturase which introduces a double bond at the 4-position in the long-chain base (LCB) of ceramides. Required for the formation of the monounsaturated sphingoid base (E)-sphing-4-enine during glucosylceramide (GluCer) biosynthesis.
  Evidence for the pathway: curator inference (PMID:11937514)
Member: Ceramide glucosyltransferase, gene HSX11 (CAALFM_C402010CA), UniProt Q5AMQ4, EC 2.4.1.80
  an N-acylsphing-4-enine + UDP-alpha-D-glucose = a beta-D-glucosyl-(1<->1')-N-acylsphing-4-enine + UDP + H(+) [RHEA:12088] PMID:11443131
  Location: Golgi apparatus membrane; Multi-pass membrane protein
  Evidence for the pathway: curator inference (PMID:11443131)
Member: 3-ketodihydrosphingosine reductase TSC10, gene KSR1 (CAALFM_CR07380CA), UniProt Q59RQ2, EC 1.1.1.102
  3-oxosphinganine + NADPH + H(+) => sphinganine + NADP(+) [RHEA:22640] PMID:16431155
  Location: Endoplasmic reticulum membrane; Single-pass membrane protein
  Function: Catalyzes the reduction of 3'-oxosphinganine (3-ketodihydrosphingosine/KDS) to sphinganine (dihydrosphingosine/DHS), the second step of de novo sphingolipid biosynthesis.
Member: Sphingolipid C9-methyltransferase, gene MTS1 (CAALFM_C109680WA), UniProt Q5APD4, EC 2.1.1.317
  a (4E,8E)-4-sphinga-4,8-dienine ceramide + S-adenosyl-L-methionine = a 9-methyl-(4E,8E)-sphinga-4,8-dienine ceramide + S-adenosyl-L-homocysteine + H(+) [RHEA:46804] PMID:20019081
  Location: Membrane; Multi-pass membrane protein
  Function: Catalyzes methylation of the sphingoid base component of glucosylceramides (GluCers) at the C9-position. Sphingolipid C9-methylation requires 4,8-desaturated ceramides as substrates. Glucosylceramides play important roles in growth, differentiation and pathogenicity. The methyl group at the C9-position distinguishes fungal glucosylceramides from those of plants and animals, and may thus play a role in host-pathogen interactions enabling the host to recognize the fungal attack and initiate specific defense responses. Not necessary for vegetative growth at low temperatures, but plays a role in hyphal formation on solid medium.
  Evidence for the pathway: curator inference (PMID:20019081)
Member: Delta 8-(E)-sphingolipid desaturase, gene SLD1 (CAALFM_C302680CA), UniProt Q5AEK8, EC 1.14.19.18
  an N-acylsphing-4-enine + 2 Fe(II)-[cytochrome b5] + O2 + 2 H(+) = a (4E,8E)-4-sphinga-4,8-dienine ceramide + 2 Fe(III)-[cytochrome b5] + 2 H2O [RHEA:46280] PMID:19047747
  Location: Membrane; Multi-pass membrane protein
  Evidence for the pathway: curator inference (PMID:19047747)

Pathway: sphingolipid metabolism (lipid metabolism) in Candida albicans (strain SC5314 / ATCC MYA-2876) (Yeast).
